SLC26A11 (Homo sapiens): relations recorded in Recon X
Pathway Commons derived these pairs by rule from the database's reactions. Any PMIDs belong to those reactions, and may not test the pair.

SLC26A11 catalyses a step that follows the step catalysed by CA1 [PMID 7574487, 11101628, 11172051, 11676494, 12759755, 14600151]; CA12 [PMID 7574487, 11101628, 11172051, 11676494, 12759755, 14600151]; CA13 [PMID 7574487, 11101628, 11172051, 11676494, 12759755, 14600151]; CA2 [PMID 7574487, 11101628, 11172051, 11676494, 12759755, 14600151]; CA3 [PMID 7574487, 11101628, 11172051, 11676494, 12759755, 14600151]; CA4 [PMID 7574487, 11101628, 11172051, 11676494, 12759755, 14600151]; CA7 [PMID 7574487, 11101628, 11172051, 11676494, 12759755, 14600151]; CA9 [PMID 7574487, 11101628, 11172051, 11676494, 12759755, 14600151]; RRM1 [PMID 12759755, 14722772]; RRM2 [PMID 12759755, 14722772]; RRM2B [PMID 12759755, 14722772]; SLC11A2 [PMID 11076394, 11076396, 12759755, 14579113]; SLC13A3 [PMID 11076394, 11076396, 12759755, 14579113]; SLC13A4 [PMID 10535998, 12759755, 15607730]; SLC4A1 [PMID 11302728, 12027221, 12759755, 14722772]; SLC4A10 [PMID 12759755, 14722772]; SLC4A2 [PMID 11302728, 12027221, 12759755, 14722772]; SLC4A7 [PMID 10993873, 11875267, 12759755, 14722772]; SLC4A8 [PMID 12759755, 14722772]; SLC4A9 [PMID 11302728, 12027221, 12759755, 14722772]; SLC7A9 [PMID 11076394, 11076396, 12759755, 14579113]; SLCO1A2 [PMID 8787677, 9007731, 9334206, 12507753, 12759755]; SLCO1B1 [PMID 9007731, 9334206, 10358072, 12507753, 12759755]; SLCO1C1 [PMID 9007731, 9334206, 12507753, 12759755]; SLCO2A1 [PMID 8787677, 9334206, 12507753, 12759755].
SLC26A11 catalyses a step that follows the step catalysed by SLCO2B1 [PMID 9007731, 9334206, 12507753, 12759755]; SLCO3A1 [PMID 8787677, 9007731, 9334206, 12507753, 12759755]; SLCO4A1 [PMID 8787677, 9007731, 9334206, 12507753, 12759755].
SLC26A11 catalyses a step that precedes the step catalysed by PAPSS1 [PMID 9576487, 9668121, 9771708, 11931637, 12626430, 12716056 and 1 more]; PAPSS2 [PMID 9576487, 9668121, 9714015, 9771708, 11931637, 12626430 and 3 more]; RRM1 [PMID 12759755, 14722772]; RRM2 [PMID 12759755, 14722772]; RRM2B [PMID 12759755, 14722772]; SLC11A2 [PMID 11076394, 11076396, 12759755, 14579113]; SLC13A3 [PMID 11076394, 11076396, 12759755, 14579113]; SLC13A4 [PMID 10535998, 12759755, 15607730]; SLC25A10 [PMID 4441366, 12759755, 14598172]; SLC4A1 [PMID 11302728, 12027221, 12759755, 14722772]; SLC4A10 [PMID 12759755, 14722772]; SLC4A2 [PMID 11302728, 12027221, 12759755, 14722772]; SLC4A7 [PMID 10993873, 11875267, 12759755, 14722772]; SLC4A8 [PMID 12759755, 14722772]; SLC4A9 [PMID 11302728, 12027221, 12759755, 14722772]; SLC7A9 [PMID 11076394, 11076396, 12759755, 14579113]; SLCO1A2 [PMID 8787677, 9007731, 9334206, 12507753, 12759755]; SLCO1B1 [PMID 9007731, 9334206, 10358072, 12507753, 12759755]; SLCO1C1 [PMID 9007731, 9334206, 12507753, 12759755]; SLCO2A1 [PMID 8787677, 9334206, 12507753, 12759755]; SLCO2B1 [PMID 9007731, 9334206, 12507753, 12759755]; SLCO3A1 [PMID 8787677, 9007731, 9334206, 12507753, 12759755]; SLCO4A1 [PMID 8787677, 9007731, 9334206, 12507753, 12759755]; STS [PMID 1606923, 2969800, 10049998, 11886493, 12759755]; UROD [PMID 4424886, 4441366, 5099217, 8329439, 10585886, 12759755 and 1 more].
SLC26A11 controls transport of the chemical hydrogencarbonate [PMID 12759755]; sulfate [PMID 12626430, 12759755].